EC 1.1.1.357: 3alpha-hydroxysteroid 3-dehydrogenase

Reaction catalysed:
- a 3alpha-hydroxysteroid + NADP(+) = a 3-oxosteroid + NADPH + H(+)
- a 3alpha-hydroxysteroid + NAD(+) = a 3-oxosteroid + NADH + H(+)
Other names: 3alpha-hydroxysteroid dehydrogenase
Comments:
- The enzyme acts on multiple 3alpha-hydroxysteroids, such as androsterone and 5 alpha-dihydrotestosterone.
- The mammalian enzymes are involved in inactivation of steroid hormones, while the bacterial enzymes are involved in steroid degradation.
- This entry stands for enzymes whose stereo-specificity with respect to NAD(+) or NADP(+) is not known (cf. EC 1.1.1.50 and EC 1.1.1.213).
Class: Oxidoreductases (EC 1.-.-.-) > Acting on the CH-OH group of donors (EC 1.1.-.-) > With NAD(+) or NADP(+) as acceptor (EC 1.1.1.-)
Rhea reactions: a 3alpha-hydroxysteroid + NAD(+) = a 3-oxosteroid + NADH + H(+) (RHEA:34779); a 3alpha-hydroxysteroid + NADP(+) = a 3-oxosteroid + NADPH + H(+) (RHEA:34783)
Pathways recorded on its proteins:
- Steroid metabolism (9)

Swiss-Prot proteins (12 in 5 organisms):
- Bos taurus (Bovine): AKR1C3 (P05980), AKR1C4 (P52898)
- Homo sapiens (Human): AKR1C1 (Q04828), AKR1C2 (P52895), AKR1C3 (P42330), AKR1C4 (P17516)
- Macaca fascicularis (Crab-eating macaque) (Cynomolgus monkey): AKR1C1 (Q95JH7), AKR1C4 (Q95JH5)
- Macaca fuscata fuscata (Japanese macaque): AKR1C1 (Q95JH6), AKR1C4 (Q95JH4)
- Pongo abelii (Sumatran orangutan) (Pongo pygmaeus abelii): AKR1C1 (Q5REQ0), AKR1C3 (Q5R7C9)
